Ferric pyrophosphate citrate (USAN)
KEGG drug D10933
Also called: Triferic (TN)

Properties
  Formula: C18H24Fe4O42P6
  Exact mass: 1321.5565
  Mol weight: 1321.58

Efficacy
  Supplement (iron)

Classification
  USP drug classification > Electrolytes/Minerals/Metals/Vitamins > Electrolyte/ Mineral Replacement > Ferric Pyrophosphate Citrate

Comment
  Prevention and treatment of iron deficiency

Cross-references
  CAS: 1802359-96-1
  PubChem: 342581790
